Organism: Homo sapiens
Source: UbiBrowser, known E3 ligase substrates

Substrates (2):
- E2F1 (E2F transcription factor 1): PMID 15917652
- TP53 (tumor protein p53): PMID 12690203

E3 family: HECT
E3 ubiquitin ligase: EP300 (EP300 lysine acetyltransferase)
